Ortholog: envoplakin
KEGG ortholog K10383
Symbol: EVPL

[Pathways]
  Cornified envelope formation (map04382)

[Functional classification]
  KEGG Orthology (KO) > Brite Hierarchies > Protein families: signaling and cellular processes > Cytoskeleton proteins
  Cytoskeleton proteins > Eukaryotic cytoskeleton proteins > Intermediate filaments > Intermediate filament-binding proteins

[Genes in model organisms]
  Homo sapiens (human): EVPL
  Mus musculus (house mouse): Evpl
  Rattus norvegicus (rat): Evpl
  Danio rerio (zebrafish): evpla, evplb

[References]
  Risk JM et al. Envoplakin, a possible candidate gene for focal NEPPK/esophageal cancer (TOC): the integration of genetic and physical maps of the TOC region on 17q25. Genomics 59:234-42 (1999) doi:10.1006/geno.1999.5857
